A compound

[Properties]
  Formula: C12H11NO4
  Exact mass: 233.0688
  Mol weight: 233.22

[Classification]
  Phytochemical compounds > Alkaloids > Alkaloids derived from tryptophan and anthranilic acid > Quinoline alkaloids

This compound is Casimiroin.
KEGG compound C10654

[Cross-references]
  CAS: 477-89-4
  PubChem: 12837
  ChEBI: 3452
  KNApSAcK: C00002146
  PDB-CCD: XM5[PDBj]
  J-GLOBAL: J6.143C
